Pde1c (MGI:MGI:108413)
GO-CAM causal activity model. Organism: Mus musculus.

Annotated activities:
- Pde1c has calmodulin-activated 3',5'-cyclic-GMP phosphodiesterase activity [PMID 7568196]
- Pde1c has calmodulin-activated dual specificity 3',5'-cyclic-GMP, 3',5'-cyclic-AMP phosphodiesterase activity [PMID 7568196]
- Pde1c acts causally upstream of or within response to calcium ion [PMID 7568196]
- Pde1c acts causally upstream of or within sensory perception of smell [PMID 19305400]
Other statements:
- Pde1c (located in cilium (part of olfactory epithelium)) [PMID 19305400]